Organism: Mus musculus
Source: DIANA-TarBase

Targets supported by HITS-CLIP (6):
- Fnbp4 (formin binding protein 4)
- Kat6a (K(lysine) acetyltransferase 6A)
- Matr3 (matrin 3)
- Nfyb (nuclear transcription factor-Y beta)
- Pcf11 (PCF11 cleavage and polyadenylation factor subunit)
- Sp1 (trans-acting transcription factor 1)

Targets supported by HITS-CLIP; Microarrays (2):
- Tmem123 (transmembrane protein 123)
- Zfp367 (zinc finger protein 367)

Targets supported by Microarrays (677):
Serinc1 Ttc8 P3h4 Ralgds Arhgef12 Klhl20 Slco4c1 Fyco1 Pecam1 Ube2w Arhgap42 Lnpep Stil Zfyve26 Shfl Arfgap3 Scnn1a Hspa13 Sanbr Rab29 Tfap4 Clip1 Zfp597 Cpt1a Fryl
Sgms1 Anapc5 Fbxo28 Vim Rcor3 Tob1 Rassf9 Fbxo11 Zfp800 Herc1 Tnrc6a Slc40a1 Lysmd3 Eogt Pip4k2a Bahd1 Elavl2 Amotl1 Cgas Plekhg1 Ift70b Stk11ip Mtus1 Frmd3 Dnajb9
9530068E07Rik Tfrc Dph2 Dennd5b Dnajc16 Fam8a1 Erbin Cyld Furin N4bp2 Pde3b Akt3 Cd81 Ssh1 Adgrf5 Nfic Plagl2 Zbtb41 Stambp Znfx1 Ceacam1 Dnajb14 Cdk19 Nsd3 Zfp68
Xaf1 Tmem126b Lix1l Mpc1 Ccng2 Ddias Hook3 Dennd10 Rab8b Cdkn1a Pdik1l Rhob Jun Kmt2e Meiob Gnb5 Rab15 Zkscan1 Lrp11 Rragc Rasa2 P2rx4 Cdc25b Pacs1 Jade2
Atl3 Sos1 Zeb1 Ifi35 Arid4a Zfp113 Micu1 Syne2 Tbcel Usp25 Tfcp2 Cc2d1a Dock9 Arhgef3 Casp2 Coq10b Phactr4 Uchl1 Zbtb18 Pafah1b2 Prdm4 Itfg1 Klhl42 Trim12c Cpd
Irak2 Gpkow Ferry3 Gramd1a Asf1b Fcho2 Adgre5 Thap2 Bhlhe40 Rpia Csl Brap Ccdc73 Rps6ka3 Txnip Elk4 Ssh2 Ero1b Gns Parp12 Nkiras1 Lrrc31 Foxj2 Zbtb37 Cd24a
Vps13a Ddhd1 Erap1 Ltap1 Zbp1 Fgd4 Specc1 Senp5 Dip2a Zfp512b Cpeb2 Fzd6 Mtmr3 Slc36a1 Trappc10 Atxn1 Gcc2 Bcl7a Pank3 Prss35 Peg3 Arhgef18 Epas1 Clip4 Lrrcc1
Crct1 Dzip3 Cnot6 Cd55 Efhb Eci2 Hivep2 Prkaa1 Il2rg Rhoq Mtm1 Samtor Ccdc169 Gbp4 Cemip Ezh1 Bcl11a Zfp827 Tbc1d8b Wls Gpsm2 Lefty2 Rcan3 Cpeb1 Jund
Tmx1 Jpt1 Mmp23 Olig1 Slc39a6 Ptpn21 Golga1 Dcun1d4 Id1 Slf1 Dync1li2 Vps26a Nfib Mmp11 Thtpa Pja2 Sbf1 Pcgf5 Snx8 Suv39h1 Wac Stk38l Usp32 Senp7 Cep55
Dapp1 Pik3cb Wdr1 Ly75 Cavin3 Mink1 Irf2 Mtmr4 Retreg2 Zbtb6 Zfp213 Cry2 Rhoc Parp9 Mgat4a St6galnac2 Mcl1 St3gal5 Tgfbr2 Rab5b Ccng1 Wt1 Nt5e Hadhb Lpgat1
Spryd7 Zfp148 Mier1 Prdm16 Slc17a9 Hcfc2 Caprin2 Trappc14 Rev3l Sbno1 Serping1 Mast2 Mex3c Nagk Dglucy F3 Mfap3l Kirrel1 Mknk2 Spin4 Epha2 Os9 Akap7 Lamp2 Aifm1
Ap1g2 Cfl2 Lgals8 Wdr37 Itm2b Zfp558 Ddhd2 Hes6 Plxdc1 Acsl5 2410002F23Rik Fbxl4 Tex2 Hspb6 Habp4 Lats2 Il10rb Ehd2 Phlpp2 Abcd1 Snrk Clic1 Sec23ip Eif2ak2 Polq
Kdm4b Prr14l Irf1 Ckap2l Ube2q2 Setbp1 Qpct Plet1 Wdr47 Lrrc34 Ndn Uhmk1 Ulk2 Itgb4 Gpatch11 Rtn1 Tmem50b Cep170 Pdk4 Hbp1 Ankib1 Tgfbr1 Klhl28 Ect2 Adam17
Meioc Med6 Mkrn1 Tex11 Pfn2 Cd47 Fbxo25 Neurod1 Mpc2 Ttll6 Smarcc2 Tor1b Ccser2 Mtln Tnfaip1 Wipf1 Armcx3 Dsn1 Lrch2 Clock Ankfy1 Krcc1 Ephb4 Camk2n1 Serpinb9b
Xrcc4 Skp2 6030458C11Rik Liph Col18a1 Gli3 Fnbp1 Aspa Itpripl2 Gramd1b Fam20c Neo1 Txnrd3 Afg1l Atp7a Ifit1 Rps6ka5 Nsd2 Pik3r3 Rasgef1a Alpk3 Phc3 Dazap2 Ccnd1 Polk
Lats1 Clcc1 Plekha3 Hmgn5 Ube2b Mbnl2 Ankrd12 Srgn Atrn Mvb12b Tbc1d12 Ca13 Cenpq Zc3h7a Lpin1 Skida1 Ankrd45 Rragd Irf9 Lclat1 Ncoa7 Bnip2 Klf6 Chic1 Parp14
Zfp46 Tmem183a Slc6a15 Ddx3x Usp46 Creb3 Pde1b Irf2bp2 Ankrd52 Pbx3 Nf1 Ifngr2 Oasl2 Dctn4 Lcor Vma12 Syap1 Scpep1 Crebrf Asb8 Fanci Uevld Ei24 Slc31a1 Nr2f2
Trim12a Tcf12 Kbtbd2 Rock2 Plch1 Ppp6c Jak2 Rufy2 Rictor Maoa Prss8 Dcaf6 Hs2st1 Mef2a Tmem63a Bmi1 Slc19a2 Slain2 Galc Mdc1 Septin2 Gyg1 Abca3 Fsd1l Ash1l
Tmem65 Prdx3 Mmp14 Gigyf1 Atpsckmt Marf1 Mat2b Baz2b Alg2 Hs6st1 Dpp8 Irgm1 Zc2hc1a Arhgef17 Rab22a Nhsl1 Pkd1 Greb1l Spart Emp1 Rabgap1 Pvr Six4 Lrrc1 Ssx2ip
Dram2 Tbc1d9 Crot Sox11 Map3k2 Gk5 Acer3 Wsb2 Anapc7 Akt1 Kmt2a Il7 Frmd4a Gpam Ankrd6 Hipk3 Mier3 Mab21l4 Smyd1 Lcorl Mospd2 Trip11 Dpp3 Nr2c2 Med28
Agfg2 Csnk1g1 Mrgpra9 Kif1b Nr2c1 Magt1 Slc25a40 Suco Rnf213 Rell1 Tapbp Bbx Itsn2 Gpr137b Taf9b Pcyt1a Tmem87b Slc16a9 Cast Ndst1 Plag1 Vrk2 Sos2 Mfn2 Enpp4
Rb1cc1 Rc3h2 D030056L22Rik Stam2 Arid4b Rnf32 Hif1an Oas1c Tnfrsf21 Rbl2 Fbxl3 Tmem131l Asap2 Kif5b Nmi Msl1 Mbd1 Cdh2 Aldh3a2 Zc3h12c Acbd5 Arhgef7 Gls Arhgef5 Slc35a4
Rad51c Zer1 Cnot6l Fbxo10 Klf7 Slc35a5 Dtx3l Cdk2ap2 Usp53 Arsa Scarb2 Ocrl Bmp2k Jup Ephx1 Pdk1 Syde1 Ccar2 Ccdc141 Prr11 Casd1 Dcp2 Lefty1 Mrtfb Dynll2
Clptm1l Ankrd13c Pias3 Mxi1 Ampd3 Rb1 Ppp1r21 Mybl1 Ap4e1 Tmem129 Cd109 Poglut3 Ago1 Cxadr Bloc1s5 Hycc1 Kat2b Ddx60 Btbd3 Tmem170b Daam1 Leprotl1 Myb Gabarap Wdr19
Jmy Tmem98 Kif21a Syt11 Fam3c Smad2 Shtn1 Exoc1 Slc35b4 Atf6b Sass6 Tom1l2 Mbd2 Marchf8 Mynn Hp1bp3 E2f7 Plin2 Eloa Efhd1 Lxn Hsd17b11 Spice1 Arhgap1 4930453N24Rik
Igdcc4 Tagap1 Stk17b Usp40 Fndc3a Cdca4 Aldh1b1 Golga2 Ginm1 Tmem106a Dcaf12l1 Ube2j1 Entpd4 Cenpi D630045J12Rik Galnt7 Tnrc6b Ndel1 Sort1 Mgat5 Zbtb38 Kpna2 Msl3 Prom1 Emc3
Abcc4 Acox1 Rasal2 Il6st Cs Taf5l Rab11fip1 Bcl2l11 Ubn1 Epdr1 Zbtb7a Gbp7 Rnf103 C87436 Eea1 Plekhm1 Arap2 Sh3rf2 Tmem64 Erlin1 Abcg2 Rrm2b Trps1 Pml Tes
Dpysl2 Tapt1

microRNA: mmu-miR-294-3p
